Regulated operon: yslB
Organism: Bacillus subtilis 168
Source: DBTBS 4.1

Genes
Genes Synonyms Direction Genome position Function COG ID
yslB
+ 2909030..2909476

 

Operon evidence: Genome analysis
Reference: Chen NY, et al. (1987)

Promoters

No Data

Terminator

Terminator sequence Absolute position Position from stop codon Free energy [kcal/mol] Downstream of
AAAAAGGCGGTGACTGCATAGTCCCGCCTTTTTGATTGTCATT
     >>>>>>>>>>    <<<<<<<<<
2909484..2909506
8..30
-15.8
yslB
